NAD metabolism in Homo sapiens
Subsystem of Recon3D, a genome-scale metabolic model of Homo sapiens. It holds 27 reactions and 29 genes.

- H2O + NAD+ -> ADPribose + H+ + Nicotinamide in the extracellular space. NAD nucleosidase,extracellular (EC 3.5.1.-, 3.2.2.5, 3.2.2.6), encoded by CD38.
- ATP + N Ribosylnicotinamide -> ADP + H+ + NMN in the cytosol. Ribosylnicotinamide kinase (EC 2.7.1.22), encoded by NMRK1.
- ATP + H+ + NMN <-> NAD+ + Diphosphate in the cytosol. Nicotinamide-nucleotide adenylyltransferase (EC 2.7.7.18, 2.7.7.1), encoded by NMNAT3 or NMNAT2 or NMNAT2.
- H2O + NMN <-> Ammonium + Nicotinate D-ribonucleotide in the cytosol. Nicotinamide-nucleotide amidase (EC 3.5.1.42), no gene assigned.
- Deamino-NAD+ + H2O <-> AMP + 2 H+ + Nicotinate D-ribonucleotide in the cytosol. Deamino-NAD+ nucleotidohydrolase (EC 3.6.1.22, 3.6.1.9), encoded by (ENPP3 and NUDT12) or (ENPP1 and NUDT12).
- ATP + H+ + Nicotinate D-ribonucleotide -> Deamino-NAD+ + Diphosphate in the cytosol. Nicotinate-nucleotide adenylyltransferase (EC 2.7.7.18, 2.7.7.1), encoded by NMNAT3 or NMNAT2 or NMNAT2 or NMNAT1.
- ATP + Deamino-NAD+ + L-Glutamine + H2O -> AMP + L-Glutamate + H+ + NAD+ + Diphosphate in the cytosol. Nicotinate-mononucleotide adenylyltransferase (EC 6.3.5.1), encoded by NADSYN1.
- ATP + Deamino-NAD+ + Ammonium -> AMP + H+ + NAD+ + Diphosphate in the cytosol. NAD synthase (nh3) (EC 6.3.5.1, 6.3.1.5), encoded by NADSYN1.
- H2O + Nicotinate D-ribonucleotide -> Nicotinate D-ribonucleoside + Phosphate in the cytosol. 5'-nucleotidase (EC 3.1.3.5, 3.1.3.-), encoded by NT5C2 or NT5C or NT5C1B or NT5C1B or NT5C1A or NT5C3A or NT5E.
- ATP + Nicotinate D-ribonucleoside -> ADP + H+ + Nicotinate D-ribonucleotide in the cytosol. Nicotinate D-ribonucleotide synthase (ATP) (EC 2.7.1.173), no gene assigned.
- H+ + Nicotinate + 5-Phospho-alpha-D-ribose 1-diphosphate <-> Nicotinate D-ribonucleotide + Diphosphate in the cytosol. NAPRTase (rev) (EC 2.4.2.11), encoded by NAPRT or QPRT.
- H+ [cytosol] + NADH [mitochondria] + NADP+ [mitochondria] -> H+ [mitochondria] + NAD+ [mitochondria] + NADPH [mitochondria]. NAD(P) transhydrogenase (EC 1.6.1.5, 1.6.1.2), encoded by NNT or NNT.
- H2O + NAD+ -> ADPribose + H+ + Nicotinamide in the cytosol. NAD nucleosidase (EC 3.5.1.-, 3.2.2.5, 3.2.2.6), no gene assigned.
- Phosphate + N Ribosylnicotinamide <-> H+ + Nicotinamide + Alpha-D-Ribose 1-phosphate in the cytosol. Purine nucleoside phosphorylase (EC 2.4.2.1), encoded by PNP.
- H+ + Nicotinamide + 5-Phospho-alpha-D-ribose 1-diphosphate -> NMN + Diphosphate in the cytosol. NMN synthetase (EC 2.4.2.12), encoded by NAMPT.
- S-Adenosyl-L-methionine + Nicotinamide -> 1 Methylnicotinamide + S-Adenosyl-L-homocysteine in the cytosol. Nicotinamide N methyltransferase (EC 2.1.1.1), encoded by NNMT.
- H+ + Nicotinate + Alpha-D-Ribose 1-phosphate -> Nicotinate D-ribonucleoside + Phosphate in the cytosol. Nucleotide phosphatase (EC 2.4.2.1), encoded by PNP.
- H2O + NADP+ -> NAD+ + Phosphate in the cytosol. NADP phosphatase (EC 3.1.3.2, 3.1.3.-, 3.1.3.1), encoded by ACP3 or ACP5 or ACP4 or ACP1 or PXYLP1 or ACP6 or ACP7.
- 2 H+ + 5-Phospho-alpha-D-ribose 1-diphosphate + Quinolinate -> CO2 + Nicotinate D-ribonucleotide + Diphosphate in the cytosol. Nicotinate-nucleotide diphosphorylase (carboxylating) (EC 2.4.2.19), encoded by QPRT.
- ATP + NAD+ -> ADP + H+ + NADP+ in the cytosol. NAD kinase (EC 2.7.1.23), encoded by NADK.
- H2O + NAD+ -> AMP + 2 H+ + NMN in the cytosol. NAD diphosphatase (EC 3.6.1.22, 3.6.1.9), encoded by NUDT12.
- H2O + NADP+ -> ADPribose 2'-phosphate + H+ + Nicotinamide in the cytosol. NADP nucleosidase (EC 3.2.2.6), no gene assigned.
- H2O + NADP+ -> ADPribose 2'-phosphate + H+ + Nicotinamide in the extracellular space. NADP nucleosidase,extracellular (EC 3.2.2.6), encoded by CD38.
- ATP + H+ + NMN -> NAD+ + Diphosphate in the mitochondria. Nicotinamide nucleotide adenylyltransferase  mitochondrial (EC 2.7.7.18, 2.7.7.1), encoded by NMNAT3.
- ATP + H+ + NMN -> NAD+ + Diphosphate in the nucleus. Nicotinamide-nucleotide adenylyltransferase (EC 2.7.7.18, 2.7.7.1), encoded by NMNAT1.
- ATP + H+ + Nicotinate D-ribonucleotide -> Deamino-NAD+ + Diphosphate in the nucleus. ATP:nicotinamide-nucleotide adenylyltransferase, nucleus (EC 2.7.7.18, 2.7.7.1), encoded by NMNAT1.
- ATP + Deamino-NAD+ + Ammonium -> AMP + H+ + NAD+ + Diphosphate in the nucleus. NAD synthase  nh3   nuclear (EC 6.3.5.1, 6.3.1.5), encoded by NADSYN1.